MNXR181662: aldehyde dehydrogenase [NAD(P)+]

Reaction: (5Z,7E,9E,14Z,17Z)-icosapentaenoate + NADPH = NADP(+) + dehydroabietadienal + H2O
Not balanced or not checked.
Compounds:
- (5Z,7E,9E,14Z,17Z)-icosapentaenoate (MNXM4185; chebi:60025), C20H29O2, charge -1, SMILES CC/C=C\C/C=C\CCC/C=C/C=C/C=C\CCCC(=O)[O-]
- NADPH (MNXM738702; chebi:57783), C21H26N7O17P3, charge -4, SMILES NC(=O)C1=CN([C@@H]2O[C@H](COP(=O)([O-])OP(=O)([O-])OC[C@H]3O[C@@H](N4C=NC5=C4N=CN=C5N)[C@H](OP(=O)([O-])[O-])[C@@H]3O)[C@@H](O)[C@H]2O)C=CC1
- NADP(+) (MNXM5; chebi:58349), C21H25N7O17P3, charge -3, SMILES NC(=O)C1=CC=C[N+]([C@@H]2O[C@H](COP(=O)([O-])OP(=O)([O-])OC[C@H]3O[C@@H](N4C=NC5=C4N=CN=C5N)[C@H](OP(=O)([O-])[O-])[C@@H]3O)[C@@H](O)[C@H]2O)=C1
- dehydroabietadienal (MNXM734770; metacycM:CPD-8724), C20H28O, charge 0, SMILES CC(C)C1=CC=C2C(=C1)CCC1[C@](C)(C=O)CCC[C@]21C
- H2O (WATER; mnx:WATER), H2O, charge 0, SMILES [H]O[H]
EC numbers: 1.2.1.5 (aldehyde dehydrogenase [NAD(P)(+)])

The same reaction in each source database:
- ModelSEED rxn36343 (aldehyde dehydrogenase [NAD(P)+]; ALDEHYDE-DEHYDROGENASE-NADORNOP+-RXN.c.metaexp.5Z7E9E14Z17Z-EICOSAPENTAENOATE_CPD-8724_NADP_NADPH; ALDH; aldehyde:NAD(P)+ oxidoreductase): H2O + NADP + dehydroabietadienal = NADPH + (5Z,7E,9E,14Z,17Z)-Eicosapentaenoate
